Organism: Arabidopsis thaliana
Source: PlantGSEA

Genes (51):
AT1G12230, AT1G17160, AT1G63290, AT1G64190, AT2G16790, AT2G35390, AT2G44530, AT2G45290, AT3G01850, AT3G02360, AT3G60750, AT5G41670, AT5G42740, AT5G44520, EMB2024, EMB3119, FBA1, FBA2, FBA4, FBA5, FBA6, FBA7, FBA8, FBP, G6PD1,
G6PD2, G6PD3, G6PD4, G6PD5, G6PD6, HCEF1, PDE345, PFK1, PFK3, PFK4, PFK5, PFK6, PFK7, PGI1, PGL1, PGL2, PGL4, PGL5, PGM, PGM2, PGM3, PRS2, RPE, RPI2, RSW10,
TRA2

Gene list: KEGG_PENTOSE_PHOSPHATE_PATHWAY
Pentose phosphate pathway
Collection: other
